Type: synthetic organic

Targets:
B-Raf proto-oncogene, serine/threonine kinase [BRAF] (inhibitor, inhibition; pKd 8.4; human)
B-Raf proto-oncogene, serine/threonine kinase [BRAF] (inhibitor, inhibition; pKd 8.1; human)
Raf-1 proto-oncogene, serine/threonine kinase [RAF1] (inhibitor, inhibition; pKd 8.1; human)

Ligand: mosperafenib